Coenzyme A biosynthesis in Nostoc sp. (strain PCC 7120 / SAG 25.82 / UTEX 2576)

Class: Cofactor biosynthesis

Sub-pathway: CoA from (R)-pantothenate
Step 1 of 5: Type III pantothenate kinase, gene coaX (alr3896), UniProt Q8YQD7, EC 2.7.1.33
  (R)-pantothenate + ATP = (R)-4'-phosphopantothenate + ADP + H(+) [RHEA:16373]
  Cofactors: NH4(+), K(+)
  Location: Cytoplasm
  Function: Catalyzes the phosphorylation of pantothenate (Pan), the first step in CoA biosynthesis.
  Evidence for the pathway: by sequence model
Step 4 of 5: Phosphopantetheine adenylyltransferase, gene coaD (alr4700), UniProt Q8YN70, EC 2.7.7.3
  (R)-4'-phosphopantetheine + ATP + H(+) = 3'-dephospho-CoA + diphosphate [RHEA:19801]
  Cofactors: Mg(2+)
  Location: Cytoplasm
  Function: Reversibly transfers an adenylyl group from ATP to 4'-phosphopantetheine, yielding dephospho-CoA (dPCoA) and pyrophosphate.
  Evidence for the pathway: by sequence model
Step 5 of 5: Dephospho-CoA kinase, gene coaE (all1754), UniProt Q8YW62, EC 2.7.1.24
  3'-dephospho-CoA + ATP = ADP + CoA + H(+) [RHEA:18245]
  Location: Cytoplasm
  Function: Catalyzes the phosphorylation of the 3'-hydroxyl group of dephosphocoenzyme A to form coenzyme A.
  Evidence for the pathway: by sequence model
